# Trimethyllysine dioxygenase, mitochondrial (gene TMLHE, UniProt Q9NVH6, HMDBP03654, locus Xq28); also called Epsilon-trimethyllysine 2-oxoglutarate dioxygenase, Epsilon-trimethyllysine hydroxylase, TML dioxygenase, TML hydroxylase, TML-alpha-ketoglutarate dioxygenase, TMLD

Organism: Homo sapiens
EC: 1.14.11.8
Location: Mitochondrion matrix
General function: Involved in oxidation reduction
Specific function: Converts trimethyllysine (TML) into hydroxytrimethyllysine (HTML).
Domains: DUF971 (PF06155), TauD (PF02668)

## Reactions
N6,N6,N6-Trimethyl-L-lysine + Oxoglutaric acid + Oxygen = 3-hydroxy-N(6),N(6),N(6)-trimethyl-L-lysine + Succinic acid + CO(2) (experimental data)
N6,N6,N6-Trimethyl-L-lysine + Oxoglutaric acid + Oxygen = 3-Hydroxy-N6,N6,N6-trimethyl-L-lysine + Succinic acid + Carbon dioxide (experimental data; R03451)

## Pathways
carnitine biosynthesis; Carnitine Synthesis (SMP00465); Lysine degradation (map00310)

## Associated metabolites
3-Hydroxy-N6,N6,N6-trimethyl-L-lysine; N6,N6,N6-Trimethyl-L-lysine; Fe2+; 2-Ketobutyric acid; Ascorbic acid (PMID 17139284, 17016423); Oxoglutaric acid; Succinic acid (PMID 17139284, 17016423); Oxygen; Carbon dioxide; Spermine; Spermidine; Norspermidine; N1-Acetylspermine; Putrescine

## Gene Ontology
Biological process: carnitine biosynthetic process; negative regulation of oxidoreductase activity
Cellular component: mitochondrion; mitochondrial matrix
Function: l-ascorbic acid binding; trimethyllysine dioxygenase activity; transition metal ion binding; ion binding; catalytic activity; binding; metal ion binding; cation binding; vitamin binding; oxidoreductase activity; iron ion binding; oxidoreductase activity, acting on paired donors, with incorporation or reduction of molecular oxygen; oxidoreductase activity, acting on paired donors, with incorporation or reduction of molecular oxygen, 2-oxoglutarate as one donor, and incorporation of one atom each of oxygen into both donors
Molecular function: trimethyllysine dioxygenase activity; L-ascorbic acid binding; oxidoreductase activity, acting on single donors with incorporation of molecular oxygen, incorporation of two atoms of oxygen; iron ion binding
Process: metabolic process; cellular metabolic process; oxidation reduction; cellular amino acid and derivative metabolic process; cellular amino acid derivative metabolic process; cellular biogenic amine metabolic process; betaine metabolic process; carnitine metabolic process; carnitine biosynthetic process

## References
PMID 14702039, PMID 15489334, PMID 19608861, PMID 15772651, PMID 11431483, PMID 15754339